MNXR169808: reaction in the MetaNetX namespace

Reaction: reduced [NADPH--hemoprotein reductase] (MNXM1090405) + (4Z,7Z,10Z,13Z,16Z,19Z)-docosahexaenoate (MNXM7161) + O2 (MNXM735438) = oxidized [NADPH--hemoprotein reductase] (MNXM1090406) + (19S,20R)-epoxy-(4Z,7Z,10Z,13Z,16Z)-docosapentaenoate (MNXM163022) + H2O (WATER)
Not balanced or not checked.
Compounds:
- reduced [NADPH--hemoprotein reductase] (MNXM1090405; rheaG:11964)
- (4Z,7Z,10Z,13Z,16Z,19Z)-docosahexaenoate (MNXM7161; chebi:77016), C22H31O2, charge -1, SMILES CC/C=C\C/C=C\C/C=C\C/C=C\C/C=C\C/C=C\CCC(=O)[O-]
- O2 (MNXM735438; chebi:15379), O2, charge 0, SMILES O=O
- oxidized [NADPH--hemoprotein reductase] (MNXM1090406; rheaG:11965)
- (19S,20R)-epoxy-(4Z,7Z,10Z,13Z,16Z)-docosapentaenoate (MNXM163022; chebi:136411), C22H31O3, charge -1, SMILES CC[C@H]1O[C@H]1C/C=C\C/C=C\C/C=C\C/C=C\C/C=C\CCC(=O)[O-]
- H2O (WATER; mnx:WATER), H2O, charge 0, SMILES [H]O[H]

The same reaction in each source database:
- Rhea 52124: (4Z,7Z,10Z,13Z,16Z,19Z)-docosahexaenoate + reduced [NADPH--hemoprotein reductase] + O2 = (19S,20R)-epoxy-(4Z,7Z,10Z,13Z,16Z)-docosapentaenoate + oxidized [NADPH--hemoprotein reductase] + H2O + H(+)
